Organisms with evidence: Arabidopsis thaliana
Source: PlantCyc 17.0

Reactions in order:
1. S-adenosyl-L-methionine + (E)-caffeoyl-CoA => H+ + feruloyl-CoA + S-adenosyl-L-homocysteine (EC 2.1.1.104)
   enzyme: caffeoyl-CoA 3-O-methyltransferase [Mesembryanthemum crystallinum], encoded by G-27147; activated by Zn2+, Ca2+, Co2+, Mg2+; inhibited by Cu2+; evidence: PMID 12941960, 18342334. Note: The cDNA encoding for a cation (Mg2+) dependent phenylpropanoid and flavonoid O-methyltransferase (PFOMT) was identified by screening a cDNA library generated from irradiated leaves of Mesembryanthemum crystallinum using the caffeoyl-CoA OMT (CCoAOMT) from Stellaria longipes as probe. The gene was recombinant expressed in E. coli, partially purified and catalytic properties of the enzyme determined. Both partially purified native PFOMT and partially purified heterologous PFOMT were functional characterized and confirmed the promiscuous nature of the enzyme(s) with regard to substrate specificity which distinguishes PFOMT from the other members of the more substrate specific class I OMT's. It could be demonstrated that the recombinant PFOMT catalyzed single as well as dual O-methylation(s) with alternating regio-specificity in dependence on the substrates. However, PFOMT catalyzed O-methylation was restricted to the meta-position of aromatic vicinal dihydroxy groups. PFOMT catalyzed the single O-methylation of the flavonoid quercetin to yield isorhamnetin as well as the phenylpropanoids trans-caffeate, 1-O-caffeoyl-β-D-glucose and caffeoyl-CoA to form ferulate, 1-O-feruloyl-β-D-glucose and feruloyl-CoA, respectively. Especially the O-methylation of 1-O-caffeoyl-β-D-glucose is very unique and had not yet been reported. Furthermore, PFOMT catalyzed dual sequential O-methylations of the flavonoids quercetagetin, myricetin and gossypetin generating quercetagetin 3',6-dimethyl ether, syringetin and gossypetin 3',8-dimethyl ether via corresponding monomethylated intermediates which is also a unique feature of the PFOMT compared to other class I OMT's. The PFOMT has been suggested to form a subclade within the class I OMT's based on its broad substrate acceptance and phylogenetic analysis. Using site-directed mutagenesis, in silico docking experiments and crystalized PFOMT the reason behind the broad substrate range catalyzed by the dimeric PFOMT was found to lay in the structure of the N-terminus and a variable loop near the C-terminus. Only small changes in these two regions transformed the broad substrate specificity of the PFOMT into the narrow substrate specificity of a CCoAOMT.
   enzyme: caffeoyl-CoA O-methyltransferase [Oryza sativa], encoded by ROMT-15; evidence: PMID 16412485, 17943312. Note: The ROMT-15 gene was one of 19 genes an O-methyltransferase (OMT) domain found in the rice genome. It was one of only two class I OMTs, which resemble EC 2.1.1.104, caffeoyl-CoA O-methyltransferase. Real-time PCR showed that the gene was expressed in stem and roots more than in other tissues. The gene was later cloned with as a glutathione S-transferase (GST) tag and expressed in Escherichia coli, and the recombinant protein was purified. Assays with potential substrates showed that the enzyme was active with both trans-caffeoyl-CoA and flavonoids. had the highest activity with 7,8-dihydroxyflavone, followed by myricetin, trans-caffeoyl-CoA, luteolin, tricetin, and 5-hydroxyferulate. The enzyme could not utilize the flavanones (2S)-naringenin, (+)-taxifolin and (2S)-eriodictyol, the flavone apigenin, and the flavonol kaempferol, suggesting that 2,3-double bond and hydroxyl groups at positions 3' and 4' are both required for catalytic activity. When acting on most flavonoids, the enzyme catalyzed a 3'-hydroxylation. However, after acting on tricetin and on myricetin, forming selgin and laricitrin, respectively, the enzyme catalyzed the 5'-hydroxylation of the prduct, forming tricin and syringetin, respectively. This activity is known as EC 2.1.1.175, tricin synthase. Unlike the wheat enzyme EC 2.1.1.169, tricetin 3′,4′,5′-O-trimethyltransferase, the enzyme did not catalyze a third hydroxylation reaction on tricin. The activity of the enzyme is metal-dependent, and Mg2+ is the best cation for catalytic activity, followed by Co2+ and Mn2+.
   enzyme: caffeoyl-CoA O-methyltransferase [Arabidopsis thaliana], encoded by CCoAOMT1 (AT4G34050). Note: Arabidopsis plants accumulate scopoletin, predominantly in roots. The caffeoyl-CoA O-methyltransferase, CCoAOMT1 (At4G34050), is involved in producing the precursor feruloyl-CoA. The amount of scopoletin in CCoAOMT1 mutant plant roots was only 30% of the level in wild-type roots. In an in vitro assay of the recombinant CCoAOMT1, caffeoyl-CoA was shown a good substrate. In contrast, the enzyme activity with caffeic acid was only 5% of the activity with caffeoyl-CoA.
   enzyme: Caffeoyl-CoA O-methyltransferase [Medicago sativa], encoded by CAMT_MEDSA; evidence: PMID 11158530. Note: Transgenic alfalfa plants harboring caffeoyl coenzyme A O-methyltransferase (CCoAOMT) cDNA sequences under control of the bean phenylalanine ammonia-lyase PAL2 promoter were generated and characterized. Strong downregulation of CCoAOMT led to reduced lignin levels, a reduction in G units without reduction in S units, and increases in beta-5 linked dimers of G units. Accumulation of soluble caffeic acid beta-d-glucoside were also determined in CCoAOMT downregulated plants. The results suggest that CCoAOMT does not significantly contribute to the 3-O-methylation step in S lignin biosynthesis in alfalfa.
   enzyme: caffeoyl-CoA 3-O methyltransferase [Coffea canephora], encoded by CCoAOMT1. Note: A cDNA clone was isolated from tissues of C. caenophora. The cDNA was recombinantly expresed in E.coli and the protein was purified by GST tag chromatography. The recombinant protein was shown to be a Caffeoyl-CoA 3-O methyltransferase. The transcript levels peak at the green and yellow stages and falling at the red stage and is expressed in all the tissues examined.
   enzyme: caffeoyl-CoA-O-methyltransferase [Capsicum chinense], encoded by CCoAOMT. Note: A cDNA clone was isolated from habanero Capsicum chinense placenta. Transcript accumulation of CCoAOMT was seen in the placental tissue at three different fruit maturity stages. The molecular weight of the protein was determined at 39.6 kDa and it was shown to catalyze the conversion of (E)-caffeoyl-CoA to feruloyl-CoA.
   enzyme: caffeoyl-CoA O-methyltransferase [Arabidopsis thaliana], encoded by AT1G67990; evidence: PMID 19077165. Note: At1G67990 was expressed in E. coli, purified and analyzed for enzyme activity. The recombinant enzyme was found to catalyze the methylation of caffeoyl-CoA, trihydroxyferuloyl spermidine and tricaffeoyl spermidine. Mono- and di-methylated intermediates were identified, in addition to the tri-methylated products. It is noteworthy that although in vitro enzyme assays detected At1G67990 activity with tricaffeoyl spermidine, there may be other unknown methyltransferases involved in the O-methylation of tricaffeoyl spermidine in vivo. This was indicated in At1G67990 RNAi silenced mutants, where trihydroxyferuloyl spermidine was increasingly accumulated, but no accumulation of tricaffeoyl spermidine was found.
   enzyme: caffeoyl-CoA O-methyltransferase [Arabidopsis thaliana], encoded by AT4G26220; evidence: PMID 23416302, 23644174. Note: The CCoAOMT7 (AT4G26220) gene of Arabidopsis thaliana col belongs to a group of Mg2+-dependent low molecular weight (23–27 kDa) methyltransferases with a preference for caffeoyl coenzyme A esters known as CCoAOMTs. The gene was cloned and functionally expressed in Escherichia coli, and the recombinant protein was purified to homogeneity. The purified protein was able to methylate trans-caffeoyl-CoA as expected, but was much more active with luteolin (3-fold) and quercetin (2-fold). The enzyme was also active with the flavanone (2S)-eriodictyol (at half the activity with trans-caffeoyl-CoA). Rather unusally, the enzyme could methylate this substrate at either the 3' or 4' positions,forming homoeriodictyol and (2S)-hesperetin, respectively. The was used as part of an engineered pathway for the production of scopoletin. The recombinant E. coli strain was able to produce 6.6 mg/L scopoletin in 60 h when 1 mM trans-caffeate was fed, indicating that the enzyme is functional in vivo and can utilize the Escherichia coli endogenous S-adenosyl-L-methionine as the methyl donor.
   enzyme: Caffeoyl coenzyme A O-methyltransferase [Linum usitatissimum], encoded by Lus10019841.g. Note: Caffeoyl coenzyme A O-methyltransferase (CCoAOMT, EC 2.1.1.104) down-regulated-flax (Linum usitatissimum) plants were generated using an antisense strategy and functionally characterized. Chemical analyses (acetyl bromide and thioacidolysis) revealed that the lignin quantity was reduced and that the Syringyl/Guaïacyl (S/G) lignin monomer ratio was modified in the non-condensed lignin fraction of two independent down-regulated lines. In addition UV microspectroscopy also indicated that CCoAOMT down-regulation induced changes in xylem cell-wall structure and the lignin fractions. Recombinant flax CCoAOMT protein was produced and its affinity for different potential substrates evaluated. Results indicated that the preferred substrate was caffeoyl coenzyme A, followed by 5-hydroxyconiferaldehyde suggesting that flax CCoAOMT possesses a small, but probably significant 5' methylating activity, in addition to a more usual 3' methylating activity [PMID 19004632].
2. feruloyl-CoA + 2-oxoglutarate + dioxygen => trans-6-hydroxyferuloyl-CoA + succinate + CO2 (EC 1.14.11.61)
   enzyme: feruloyl-CoA 6'-hydroxylase [Arabidopsis thaliana], encoded by AT3G13610
   enzyme: feruloyl-coA 6'-hydroxylase [Ruta graveolens], encoded by JF799117; inhibited by psoralen (competitive); evidence: PMID 22168819, 18547395. Note: The JF799117 gene from Ruta graveolens encodes a bifunctional 2-oxoglutarate-dependent dioxygenase. The gene was identified based on its similarity to the At3G13610 gene of Arabidopsis thaliana col, which encodes an enzyme that catalyzes the hydroxylation of 6'-hydroxyferuloyl-CoA to 6'-hydroxyferuloyl-CoA. The gene was cloned and expressed in E. coli with a His tag, and the recombinant protein was purified to homogeneity. The purified enzyme catalyzed the hydroxylation of 4-coumaroyl-CoA and 6'-hydroxyferuloyl-CoA, producing 2,4-dihydroxycinnamate and 6'-hydroxyferuloyl-CoA, respectively. These two products undergo spontaneous lactonization, leading to formation of umbelliferone and scopoletin, respectively. The gene was also transiently expressed in Nicotiana benthamiana, and analysis of recombinant plants showed high levels of umbelliferone and scopoletin, both of which were absent in control plants.
   enzyme: 4-feruloyl 2'-hydroxylase [Ipomoea batatas], encoded by C2'H (IbF6H2-1-1); evidence: PMID 22169019. Note: Ipomoea batatas (sweet potato) accumulates the coumarins umbelliferone and scopoletin after biotic and abiotic stresses. The C2'H gene encodes a bifunctional 2-oxoglutarate-dependent dioxygenase that catalyzes the ortho-hydroxylation of both feruloyl-CoA (an intermediate for the biosynthesis of scopoletin) and 4-coumaroyl-CoA (an intermediate for the biosynthesis of umbelliferone). A cDNA encoding the enzyme, named lb2-1-1 was isolated by PCR based on its similarity to the F6'H1 gene of Arabidopsis thaliana col. The cDNA was cloned with a His tag and expressed in Escherichia coli, and the recombinant protein was purified to homogeneity and characterized. The gene showed strong expression signals in underground stems and stems, but only slight expression in tuber tissues. The organism possesses a second gene that encodes a similar enzyme that is specific for feruloyl-CoA.
3. trans-6-hydroxyferuloyl-CoA => scopoletin + coenzyme A (spontaneous)

Genes (11): G-27147, ROMT-15, CCoAOMT1, CAMT_MEDSA, CCoAOMT, AT1G67990, AT4G26220, Lus10019841.g, AT3G13610, JF799117, C2'H

Pathway name: scopoletin biosynthesis

Identifier: PWY-6792
Pathway class: Coumarins Biosynthesis
Linked pathways: (E)-caffeoyl-CoA -> monolignol biosynthesis
Expected taxonomic range: Viridiplantae
References: PMID 18547395, 12060240, 20599906, 21078410, 21163341, 20886413, 17786283, 20563628, 19004461

Summary:
Scopoletin (7-hydroxy-6-methoxy coumarin) is a hydroxycoumarin. It is found in a number of plant species including Arabidopsis, cassava, sweet potato, sunflower, cotton and tobacco [PMID 19004461, 18547395]. Scopoletin is thought to be involved in plant defense responses. In tobacco, accumulation of scopoletin was shown to strongly correlate with tobacco mosaic virus-induced localized acquired resistance [PMID 12060240]. Scopoletin was indicated to have many pharmacological effects as well, such as antidepressant [PMID 20599906], anti-arthritic [PMID 21078410], anti-gastro-esophageal inflammatory [PMID 21163341], potential in ameliorate insulin resistance [PMID 20886413], and potential in treatment of hypertriglyceridemia [PMID 17786283]. In addition, it was also shown to have antitermite activity [PMID 20563628]. The biosynthesis pathway leading to scopoletin in plants is still largely unclear. Genetic and biochemical evidence in Arabidopsis supports that, in this plant, scopoletin is derived from feruloyl-CoA, not ferulate [PMID 18547395] as previously thought. A 2-oxoglutarate-dependent dioxygenase is responsible for the ortho-hydroxylation of feruloyl-CoA, an important branch point from lignin biosynthesis. Ortho-hydroxylation of the feruloyl-CoA aromatic ring is followed by trans-cis isomerization of the side chain, and subsequent lactonization to close the ring and yield scopoletin. The mechanism of the E-Z isomerization step in the biosynthesis of coumarins varies between genera or even species, for being either light-dependent photoisomerization or light-independent enzyme catalyzed isomerization [PMID 19004461]. It is not clear what mechanism is involved in the above depicted scopoletin biosynthesis pathway in Arabidopsis.
